Automatic matches of the figure's words to Homo sapiens gene names (unchecked): SLC19A1, SLC46A2, ENPP1, CGAS, IFI16, IL1B, TBK1, IRF3, STAT6, TYK2, STAT2, IRF9, STAT3

Caption: Overview of the cGAS-STING pathway. Cyclic GMP-AMP synthase (cGAS)-stimulator of interferon genes (STING) pathway is involved in multiple biological processes. Cytoplasmic cGAS can recognize exogenous and endogenous double-strand DNA (dsDNA) from various sources, including DNA viruses, reverse-transcription of RNA viruses, bacteria, parasites, cell debris, extracellular vesicles (EVs), as well as the damaged mitochondria- and self-DNA from the nucleus. Interferon-gamma inducible protein 16 (IFI16) directly interacts with cytosolic dsDNA, cGAS and STING, facilitating the activation of cGAS and STING. Activated cGAS then catalyzes the synthesis of the second messenger cyclic GMP-AMP (cGAMP) from ATP and GTP. Cyclic dinucleotides (CDNs) of bacteria, cGAMP or dsDNA binds to endoplasmic reticulum (ER)-located STING that is retained by stromal interaction molecule 1 (STIM1) and initiates STING translocation to the Golgi apparatus via coat protein complex II (COPII) and ER-Golgi intermediate compartment (ERGIC). Then STING recruits and phosphorylates TBK1 and IRF3 and simultaneously activates IΚB kinase (IKK) and signal transducer and activator of transcription 6 (STAT6), triggering the transcription of pro-inflammatory cytokines, antiviral chemokines, IFN-stimulated genes and Type I IFN. In parallel, some cGAMP can be delivered to the outside of cells through the GAP junction, binding with the plasmatic membrane (pmSTING) and driving the same activation response or enter other cells through solute carrier family 19 member 1 (SLC19A1) and SLC46A2. The rest of cGAMP can be degraded by membrane hydrolase ectonucleotide pyrophosphatase phosphodiesterase 1 (ENPP1). Post-Golgi STING vesicles are either fused or encapsulated by lysosomes and gradually eliminated. After type I IFN and cytokines (e.g. IL-6) are secreted outside, they can bind to IFN receptor and cytokine receptor (e.g. IL-6R/GP130) on the membrane respectively and then activate Janus kinases (JAK)-STAT signaling pathway. Created with BioRender.com.
Paper: cGAS-STING signaling pathway in intestinal homeostasis and diseases. Yuchen Yang, et al. Front Immunol. 2023;14:1239142. PMC10538549, F1
Pathway figure: cGAS-STING signaling pathway in intestinal homeostasis and diseases
